Ortholog: N-methyltransferase StaMA
KEGG ortholog K20081
Symbol: staMA
EC: 2.1.1.-

## Reactions catalysed
  O-Demethyl-N-demethyl-staurosporine <=> 3'-Demethylstaurosporine (R11129)

## Pathways
  Staurosporine biosynthesis (map00404)
  Metabolic pathways (map01100)
  Biosynthesis of secondary metabolites (map01110)

## Modules
  Staurosporine biosynthesis, tryptophan => staurosporine (M00805)

## Cross-references
  COG: COG2226

## References
  Salas AP et al. Deciphering the late steps in the biosynthesis of the anti-tumour indolocarbazole staurosporine: sugar donor substrate flexibility of the StaG glycosyltransferase. Mol Microbiol 58:17-27 (2005) doi:10.1111/j.1365-2958.2005.04777.x
